Reaction: pyrimidine (MNXM1094080) + D-ribose (MNXM1108051) + H(+) (MNXM1) = Pyrimidine nucleoside (MNXM730841) + H2O (WATER)
Mass and charge balanced.
Compounds:
- pyrimidine (MNXM1094080; chebi:16898), C4H4N2, charge 0, SMILES C1=CN=CN=C1
- D-ribose (MNXM1108051; chebi:47013), C5H10O5, charge 0, SMILES OC[C@H]1OC(O)[C@H](O)[C@@H]1O
- H(+) (MNXM1; mnx:PROTON), H, charge 1, SMILES [H+]
- Pyrimidine nucleoside (MNXM730841; keggC:C03169), C9H13N2O4, charge 1, SMILES OC[C@H]1O[C@@H]([N+]2=CC=CN=C2)[C@H](O)[C@@H]1O
- H2O (WATER; mnx:WATER), H2O, charge 0, SMILES [H]O[H]

The same reaction in each source database:
- KEGG: Pyrimidine nucleoside + H2O <=> Pyrimidine + D-Ribose + H+
- ModelSEED: H2O + N-D-Ribosylpyrimidine = H+ + D-Ribose + Pyrimidine

Names: pyrimidine-nucleoside ribohydrolase; N-D-Ribosylpyrimidine ribohydrolase; R02172; ribosylpyrimidine nucleosidase
EC numbers: 3.2.2.8 (ribosylpyrimidine nucleosidase)
Source identifiers: KEGG R02172, ModelSEED rxn01563
MetaNetX MNXR107347
